Regulated operon: ydhU
Species: Bacillus subtilis 168
Database: DBTBS 4.1

Genes
Genes Synonyms Direction Genome position Function COG ID
ydhU
- 633470..633925

 

Operon evidence: upstream and downstream coding regions are on the opposite strand
Reference: Baichoo N, et al. (2002), Genbank AB001488

Promoters

Binding factor Regulation Location Absolute position Binding seq.(cis-element) Experimental evidence
Fur Negative ND 634424..634473 AAGCGGTTAAACATGCTAATCCTCATCATTATATTATTGGAGCGCAAAGT Baichoo N, et al. (2002): FT

Terminator

Terminator sequence Absolute position Position from stop codon Free energy [kcal/mol] Downstream of
GGGAAGGTGCTCAAGAAACTTCTTGAGCACCTTCTTAATTGTGACA
     >>>>>>>>>>>    <<<<<<<<<<<
633886..633911
-441..-416
-20.9
ydhU
